# cGMP-dependent protein kinase 1, alpha isozyme (gene PRKG1, UniProt P00516, BMDBP01179)

Organism: Bos taurus
Type: enzyme
EC: 2.7.11.12
General function: Involved in ATP binding
Specific function: ATP + a protein = ADP + a phosphoprotein

## Associated metabolites
Cyclic GMP; ADP